Organism: Bacillus subtilis 168
Source: DBTBS 4.1

Genes
Genes Synonyms Direction Genome position Function COG ID
yvyC yviH - 3634425..3634754 COG1334N
fliD
- 3632911..3634407 COG1345N
fliS
- 3632488..3632889 COG1516NUO
fliT
- 3632150..3632491

 

Operon evidence: Genome analysis
Reference: Chen L & Helmann JD (1994)

Promoters

Binding factor Regulation Location Absolute position Binding seq.(cis-element) Experimental evidence
SigD Promoter -41:+4 3634775..3634819 ATATGTGTAATCTTATCTCGACTTAGTCGATATAAACGATAGATT Chen L & Helmann JD (1994): RG DB
Singer V (1987): Ph.D. thesis. University of California, Berkeley: PE?

Terminator

Terminator sequence Absolute position Position from stop codon Free energy [kcal/mol] Downstream of
AACAGAAGGGGATCGGATCTACCAAGATCTGATCCAAGCCTTTTTTTATTTGGATTC
     >>>>>>>>>>>>>>>    <<<<<<<<<<<<<<<<<<
3631992..3632028
122..158
-21.5
fliT

Regulated operon: yvyC-fliDST
